Reaction: D-glucuronate + H(+) + Cerivastatin-M23 = Cerivastatin-M23-glucuronide + H2O
Mass and charge balanced.
Compounds:
- D-glucuronate (MNXM1105765; chebi:58720), C6H9O7, charge -1, SMILES O=C([O-])[C@H]1OC(O)[C@H](O)[C@@H](O)[C@@H]1O
- H(+) (MNXM1; mnx:PROTON), H, charge 1, SMILES [H+]
- Cerivastatin-M23 (MNXM744668; biggM:crvsm23), C25H31FNNaO6, charge 0, SMILES COCC1=C(C2=CC=C(F)C=C2)C(/C=C/C(O)CC(O)C(=O)O[Na])=C(C(C)C)N=C1C(C)CO
- Cerivastatin-M23-glucuronide (MNXM744674; biggM:cvm23gluc), C31H39FNNaO12, charge 0, SMILES COCC1=C(C2=CC=C(F)C=C2)C(/C=C/C(O)CC(O)C(=O)O[Na])=C(C(C)C)N=C1C(C)COC1OC(C(=O)O)C(O)C(O)C1O
- H2O (WATER; mnx:WATER), H2O, charge 0, SMILES [H]O[H]

The same reaction in each source database:
- BiGG: D-Glucuronate + Cerivastatin-M23 = H2O H2O + Cerivastatin-M23-glucuronide

Names: Beta-glucuronidase of cerivastatin-M23-glucuronide to M23 form

Source identifiers: BiGG CRVSM23hr
MetaNetX MNXR155377
